(3R)-hydroxyhexanoyl-CoA = (2E)-hexenoyl-CoA + H2O
Rhea reaction RHEA:46720

Left side:
- (3R)-hydroxyhexanoyl-CoA [(R)-3-hydroxyhexanoyl-CoA(4−)]: CHEBI:74280; formula C27H42N7O18P3S, charge -4; SMILES CCC[C@@H](O)CC(=O)SCCNC(=O)CCNC(=O)[C@H](O)C(C)(C)COP(=O)([O-])OP(=O)([O-])OC[C@H]1O[C@@H](n2cnc3c(N)ncnc32)[C@H](O)[C@@H]1OP(=O)([O-])[O-]
Right side:
- (2E)-hexenoyl-CoA [trans-hex-2-enoyl-CoA(4−)]: CHEBI:62077; formula C27H40N7O17P3S, charge -4; SMILES CCC/C=C/C(=O)SCCNC(=O)CCNC(=O)[C@H](O)C(C)(C)COP(=O)([O-])OP(=O)([O-])OC[C@H]1O[C@@H](n2cnc3c(N)ncnc32)[C@H](O)[C@@H]1OP(=O)([O-])[O-]
- H2O [water]: CHEBI:15377; formula H2O, charge 0; SMILES O
Reaction SMILES (left to right): CCC[C@@H](O)CC(=O)SCCNC(=O)CCNC(=O)[C@H](O)C(C)(C)COP(=O)([O-])OP(=O)([O-])OC[C@H]1O[C@@H](N2C=NC3=C2N=CN=C3N)[C@H](O)[C@@H]1OP(=O)([O-])[O-]>>CCC/C=C/C(=O)SCCNC(=O)CCNC(=O)[C@H](O)C(C)(C)COP(=O)([O-])OP(=O)([O-])OC[C@H]1O[C@@H](N2C=NC3=C2N=CN=C3N)[C@H](O)[C@@H]1OP(=O)([O-])[O-].[H]O[H]
Status: approved, chemically balanced.
Gene Ontology function: GO:0080023 (2E)-enoyl-CoA hydratase activity
Specific form of: a (3R)-3-hydroxyacyl-CoA = a (2E)-enoyl-CoA + H2O (RHEA:26526)

Enzymes curated in Swiss-Prot (2 proteins, 1 organisms):
- Mycobacterium tuberculosis (strain ATCC 25618 / H37Rv): htdY, 3-hydroxyacyl-thioester dehydratase Y (I6YBZ8; experimental; PMID:19136596); htdZ, 3-hydroxyacyl-thioester dehydratase Z (P9WNP3; experimental; PMID:18375556, PMID:19136596)

Literature: PMID:18375556, PMID:19136596
